Relations of Homo sapiens ITGA10 in Comparative Toxicogenomics Database, through Pathway Commons

ITGA10 is affected by 2,3,7,8-tetrachlorodibenzodioxine [PMID 16704738, 20106945, 21632981, 33956508]; BKM120 [PMID 36139627]; Copper [PMID 30911355]; T-2 toxin [PMID 31863870]; Vanadium [PMID 19000753]; acrolein [PMID 32699268, 32845096]; aflatoxin B1 [PMID 27153756]; alpha-pinene [PMID 32699268]; aristolochic acid A [PMID 33212167]; atrazine [PMID 22378314, 31315571]; birabresib [PMID 35486664]; butanal [PMID 26079696]; calcitriol [PMID 26485663]; chelator [PMID 30911355]; cortisol [PMID 21267416]; cyclosporin A [PMID 20106945]; deoxynivalenol [PMID 31863870]; doxorubicin [PMID 29803840, 30031762]; ozone [PMID 32699268, 32845096]; progesterone [PMID 20864642, 21795739]; quercetin [PMID 21632981]; rotenone [PMID 29955902]; sodium arsenite [PMID 24431212]; sotorasib [PMID 36139627]; trametinib [PMID 36139627].
ITGA10 is affected by triclosan [PMID 30510588]; volatile organic compound [PMID 32699268].